Automatic matches of the figure's words to Homo sapiens gene names (unchecked): GRIK5, GRIK4, TUBA1B, CRLF1, CRNKL1, CLQTL1

Caption: Structural model used in the simulation of switching from a RBP-7000 to b TV-46000. ALAG2 absorption lag time of the second pathway, ALAG6 absorption lag time of the third pathway, CL/F apparent clearance, CLMO (apparent) clearance of metabolite, FR1 fraction of dose absorbed via the first pathway, FR2 fraction of dose absorbed via the second pathway, KA1 absorption rate constant 1, KA2 absorption rate constant 2, KTR transit rate constant, KTR1 first-order absorption rate constant of the first pathway, KTR2 transit absorption rate constant of the second pathway, KTR3 transit absorption rate constant of the third pathway, Vc/F apparent central volume of distribution
Paper: Population Pharmacokinetic–Based Strategies for Switching Patients with Schizophrenia Between Long-Acting Injectable Formulations of Risperidone: R064766 or RBP-7000 to TV-46000. Itay Perlstein, et al. Neurol Ther. 2025 Dec;14(6). PMC12623593, F1
Pathway figure: Structural model used in the simulation of switching from a RBP-7000 to b TV-46000
